Text mining of the figure suggests these Homo sapiens genes: JAK2, IL6R, CD4, FOXP3, IL2RA, IL4R

Caption: T cell transcriptional regulation mechanism in psoriasis. Psoriasis is driven by many nonspecific triggers. Triggers such as infections and physical injury stimulate DCs to release pro-inflammatory factors (IL-6, IL-1β, IL-21, IL-23, TNF-α and IL-12). These cytokines stimulate the activation of naive CD4 + T cells and secrete IL-12, IL-23 and IL-6, IL-10 and TGF-β, IL-4 differentiated into Th1 cells, Th17 cells, Treg cells and Th2 cells, respectively. IL-12 combines with naive CD4 + T cell surface receptor, IL-12R, and their interaction leads to activation of the transcription factors STAT1 and T-bet, thereby promoting the polarization of Th1 cells. T-bet and STAT1 form a positive feedback regulatory loop for upregulating IL-12 and promoting Th1 polarization. Th17 cells are differentiated by ROR-γt regulation is also regulated by JAK–STAT3 pathway. IL-6 produced in response to inflammation continuously activates the STAT3 pathway, which in turn induces IL-21 expression and forms an IL-21/STAT3 autocrine loop, thereby causing sustained activation of STAT3, upregulation of ROR-γt for Th17 differentiation. The differentiation of Th2 cells is regulated by GATA 3. The balance of Th1, Th17 and Th2 is an important factor affecting the development of psoriasis. Treg cells can suppress the activities of other immune effector cells, such as Th1 and Th17 cells, through either direct contact or the secretion of suppressive cytokines, such as IL-10 and transforming growth factor (TGF)-β. This figure was created with Figdraw.com
Paper: Transcriptional regulation on effector T cells in the pathogenesis of psoriasis. Yuying Qu, et al. Eur J Med Res. 2023;28:182. PMC10239166, F1
Pathway figure: Transcriptional regulation on effector T cells in the pathogenesis of psoriasis
